MNXR151516: 5beta-Cholestane-3alpha,7alpha,12alpha,26-tetraol:NAD+ 26-oxidoreductase

Reaction: NADH (MNXM10) + H(+) (MNXM1) + (25R)-3alpha,7alpha,12alpha-trihydroxy-5beta-cholestan-26-al (MNXM730282) = (25R)-5beta-cholestane-3alpha,7alpha,12alpha,26-tetrol (MNXM1104088) + NAD(+) (MNXM8)
Mass and charge balanced.
EC numbers: 1.1.1.1 (alcohol dehydrogenase); 1.1.1.161 (Deleted entry)

The same reaction in each source database:
- SABIO-RK 3295: NAD+ + 3alpha,7alpha,12alpha,26-Tetrahydroxy-5beta-cholestane = NADH + H+ + 3alpha,7alpha,12alpha-Trihydroxy-5beta-cholestan-26-al
- ModelSEED rxn02506 (5beta-Cholestane-3alpha,7alpha,12alpha,26-tetraol:NAD+ 26-oxidoreductase; (25R)-5beta-cholestane-3alpha,7alpha,12alpha,26-tetraol:NAD+ 26-oxidoreductase; 26-oxidoreductase; 5beta-Cholestane-3alpha,7alpha,12alpha,26-tetraol:NAD+; 5beta-cholestane-3alpha,7alpha,12alpha,26-tetraol:NAD+ 26-oxidoreductase; 5beta-cholestane-3alpha,7alpha,12alpha,26-tetrol dehydrogenase; R03507; TEHC-NAD oxidoreductase; cholestanetetraol 26-dehydrogenase; cholestanetetrol 26-dehydrogenase): NAD + 5beta-Cholestane-3alpha,7alpha,12alpha,26-tetrol = NADH + H+ + 3alpha,7alpha,12alpha-Trihydroxy-5beta-cholestan-26-al
- VMH RE2625C: Nicotinamide adenine dinucleotide + 5beta-cholestane-3alpha,7alpha,12alpha,26-tetrol => h + Nicotinamide adenine dinucleotide - reduced + 3alpha,7alpha,12alpha-trihydroxy-5beta-cholestan-27-al
- VMH RE2625M: Nicotinamide adenine dinucleotide + 5beta-cholestane-3alpha,7alpha,12alpha,26-tetrol => h + Nicotinamide adenine dinucleotide - reduced + 3alpha,7alpha,12alpha-trihydroxy-5beta-cholestan-27-al
